Immune Responses of Epinephelus coioides to sigX
Integration of RNAi and RNA-seq Reveals the Immune Responses of Epinephelus coioides to sigX Gene of Pseudomonas plecoglossicida. Yujia Sun, et al. Front Immunol. 2018;9:1624. PMC6054955, F4

Top enrichment KEGG pathway. (A) Bubble graph of top enrichment KEGG pathway. Red bubbles are remarkable pathway (adj p-value <0.05); yellow bubble is the pathway which has the most number of differentially expressed genes; green bubbles are other pathways. (B) Simplified overview of sigX-RNAi strain interacting with the host intestinal immune network for IgA pathway. (C) Simplified overview of sigX-RNAi strain interacting with the host coagulation and complement system. (D) Simplified overview of sigX-RNAi strain interacting with the host chemokine signaling pathway. The black letter genes in (B–D) represent no different expression and the red letter genes in (B–D) are up-regulated in spleen infected by sigX-RNAi strain compared with the counterpart infected by wild-type strain.

Candidate Homo sapiens genes, from OCR of the figure and alias matching: CD28, CD4, ICOS, IL10, BCR, CD40, CCR9, CXCR4, C5, C6, C7
